MNXR174798: monosaccharide-transporting ATPase

Reaction: H(+) [side 1] + ADP [side 1] + D-threose [side 1] + phosphate [side 1] = ATP [side 1] + D-threose [side 2] + H2O [side 1]
Mass and charge balanced. Transport between compartments.
Compounds:
- H(+) (MNXM1; mnx:PROTON), H, charge 1, SMILES [H+]
- ADP (MNXM40333; chebi:456216), C10H12N5O10P2, charge -3, SMILES NC1=NC=NC2=C1N=CN2[C@@H]1O[C@H](COP(=O)([O-])OP(=O)([O-])[O-])[C@@H](O)[C@H]1O
- D-threose (MNXM741633; chebi:28587), C4H8O4, charge 0, SMILES O=C[C@@H](O)[C@H](O)CO
- phosphate (MNXM9; chebi:43474), HO4P, charge -2, SMILES [H]OP(=O)([O-])[O-]
- ATP (MNXM3; chebi:30616), C10H12N5O13P3, charge -4, SMILES NC1=NC=NC2=C1N=CN2[C@@H]1O[C@H](COP(=O)([O-])OP(=O)([O-])OP(=O)([O-])[O-])[C@@H](O)[C@H]1O
- H2O (WATER; mnx:WATER), H2O, charge 0, SMILES [H]O[H]
EC numbers: 3.6.3.17 (Transferred entry: 7.5.2.8)

The same reaction in each source database:
- ModelSEED rxn18478 (monosaccharide-transporting ATPase; 3.6.3.17-RXN.ce.metaexp.THREOSE_THREOSE; ATP phosphohydrolase (monosaccharide-importing)): H2O [inside] + ATP [inside] + butane, 2,3,4-trihydroxy-, (R*,S*)- [outside] = ADP [inside] + Phosphate [inside] + H+ [inside] + butane, 2,3,4-trihydroxy-, (R*,S*)- [inside]
